Insulin signaling through its receptor in TBIR and lipodystrophy
Lipoprotein profiles across a spectrum of insulin signaling. Michael Hwang, et al. J Clin Lipidol. 2025;19(5). PMC12320491, F1

Schematic of insulin signaling through its receptor in TBIR and lipodystrophy. Insulin signaling through Pathway A is subnormal in active TBIR (left panel), restored to normal after remission of TBIR (middle panel) and is supranormal in the separate condition of lipodystrophy (right panel). Abbreviations: INSR, insulin receptor; TGs, triglycerides
